Prf1 (MGI:MGI:97551)
Organism: Mus musculus
Type: Gene Ontology causal activity model

Annotated activities:
- Prf1 acts causally upstream of or within T cell mediated cytotoxicity [direct assay: PMID 15454490]
Other statements:
- Prf1 (located in cytolytic granule (part of natural killer cell)) [direct assay: PMID 19915045]
- Prf1 (located in cytoplasmic vesicle (part of natural killer cell; part of uterus)) [direct assay: PMID 11856751]